polyphosphate metabolism (MetaCyc pathway; reactions matched in BKMS-react)

- exopolyphosphatase (EC 3.6.1.11) [Saccharomyces cerevisiae S288C PPN1, PPX1; Escherichia coli K-12 ppx, surE]; 5'-nucleotidase (EC 3.1.3.5) [Homo sapiens NT5C1A, NT5C1B, NT5C3A, NT5C3B, NT5C2, NT5E, ACP3; Mus musculus Nt5c1a, Nt5c1b, Nt5c3a, Nt5c3b, Nt5c2, Nt5e, Acp3; Saccharomyces cerevisiae S288C SMN1; Escherichia coli K-12 nagD, surE, ushA, yjjG, yrfG; Bacillus subtilis subsp. subtilis str. 168 yfkN, suhB, yutF]; 3'-nucleotidase (EC 3.1.3.6) [Escherichia coli K-12 cpdB, surE; Bacillus subtilis subsp. subtilis str. 168 yfkN]: (polyphosphate)n + H2O = (polyphosphate)n-1 + phosphate
   note: natural substrates, generic, polymer
   ids: KEGG R03042; MetaCyc EXOPOLYPHOSPHATASE-RXN; BRENDA BR22751,BS394597
- ATP-polyphosphate phosphotransferase (EC 2.7.4.1) [Saccharomyces cerevisiae S288C VTC4; Escherichia coli K-12 ppk]; AMP-polyphosphate phosphotransferase (EC 2.7.4.33); GDP-polyphosphate phosphotransferase (EC 2.7.4.34); polyphosphate kinase (NTP) (EC 2.7.4.B7): ATP + (phosphate)n = ADP + (phosphate)n+1
   note: natural substrates, generic, polymer
   ids: KEGG R02184; MetaCyc POLYPHOSPHATE-KINASE-RXN; BRENDA BR48069,BS387810,BS437051
Gene names in square brackets are Swiss-Prot proteins with that EC number.